Pathway figure: Underlying mechanisms of melatonin promoting cardiomyocyte proliferation and heart repair
Paper: Melatonin promotes cardiomyocyte proliferation and heart repair in mice with myocardial infarction via miR-143-3p/Yap/Ctnnd1 signaling pathway. Wen-ya Ma, et al. Acta Pharmacol Sin. 2021 Jun;42(6):921-931. PMC8149448, F8
Text mining of the figure suggests these Homo sapiens genes: MT1A, MT1B, MT1E, MT1F, MT1G, MT1H, MT1JP, MT1M, MT1L, MT1X, MTNR1A, ALG1, MT1IP, YAP1, MIR143, MT2A, MTNR1B, TMPRSS6, CTNND1, TMX2-CTNND1

Caption: Schematic representation showing that melatonin regulates cardiomyocyte proliferation by upregulating Yap and Ctnnd1 through inhibition of miR-143-3p via activation of the melatonin receptor.
